PPP5C (protein phosphatase 5, catalytic subunit)
Signalling relations curated in SPIKE. Organism: Homo sapiens.

Upstream: HIF1A/ARNT regulates (effect not stated) PPP5C by transcription regulation [Zhou 2004, PMID 15328343]
Downstream: PPP5C inhibits (-) TP53BP1 by dephosphorylation [Kang 2009, PMID 19176521]
Downstream: PPP5C inhibits (-) PRKDC by dephosphorylation [Wechsler 2004, PMID 14734805]
Downstream: PPP5C activates (+) ATM by dephosphorylation [Iijima 2008, PMID 18772547] [Yong 2007, PMID 17376776] [Ali 2004, PMID 14871926]
Interacts with: PPP2R1B (Y2H) [PMID 11504734]; PRKDC [PMID 14734805]; BCAR1 (Y2H) [PMID 16169070]; ESR1 (Y2H) [PMID 14764652]; ATM [PMID 18772547]; DISC1 (Y2H) [PMID 17043677, 17145710]; CSE1L (IP) [PMID 16169070]; ESR2 (Y2H) [PMID 14764652]